Schematic diagram showing proposed pathway through which cyclic mechanical loading regulates primary cilia expression to control tendon matrix turnover
Mechanical loading induces primary cilia disassembly in tendon cells via TGFβ and HDAC6. Daniel T. Rowson, et al. Sci Rep. 2018;8:11107. PMC6056413, F7

Schematic diagram showing proposed pathway through which cyclic mechanical loading regulates primary cilia expression to control tendon matrix turnover. Mechanical loading disrupts primary cilia expression via TGFβR and HDAC6 activation. This in turn may modulate cilia signalling, including suppression of TGFβ signalling as part of a negative feedback mechanism regulating tendon matrix turnover in response to mechanical loading.

Text mining of the figure suggests these Homo sapiens genes: HDAC6, SET, MMP1, MMP13
